inositol transport system ATP-binding protein
KEGG ortholog K17210
Symbol: iatA

Pathways
  ABC transporters (map02010)

Functional classification
  KEGG Orthology (KO) > Brite Hierarchies > Protein families: signaling and cellular processes > Transporters
  Transporters > ABC transporters, prokaryotic type > Saccharide, polyol, and lipid transporters > Inositol transporter

Cross-references
  COG: COG1129
  TC: 3.A.1.2.21

References
  Boutte CC et al. Genetic and computational identification of a conserved bacterial metabolic module. PLoS Genet 4:e1000310 (2008) doi:10.1371/journal.pgen.1000310
  Herrou J and Crosson S. myo-inositol and D-ribose ligand discrimination in an ABC periplasmic binding protein. J Bacteriol 195:2379-88 (2013) doi:10.1128/JB.00116-13
